Caption: The TGF-β signaling pathway. TGF-βs bind and activate the TGF-β receptor complex, which transmits signal predominantly via activation and nuclear translocation of Smad proteins. However, several Smad-independent signaling pathways are also activated by this receptor complex, and the outcome of Smad signaling can be modified by interaction with other signaling pathways ().
Paper: TGF-β antagonists: Why suppress a tumor suppressor?. Rosemary J. Akhurst. J Clin Invest. 2002 Jun 15;109(12):1533-1536. PMC151022, Figure 1
Pathway figure: TGFB signaling pathway
